Organism: Delftia acidovorans (Pseudomonas acidovorans) (Comamonas acidovorans)

Sub-pathway: glutaryl-CoA from L-lysine
Step 6 of 6: Dihydrolipoyllysine-residue succinyltransferase component of 2-oxoglutarate dehydrogenase complex, gene sucB, UniProt P83708, EC 2.3.1.61
  N(6)-[(R)-dihydrolipoyl]-L-lysyl-[protein] + succinyl-CoA = N(6)-[(R)-S(8)-succinyldihydrolipoyl]-L-lysyl-[protein] + CoA [RHEA:15213]
  Cofactors: (R)-lipoate

Pathway: L-lysine degradation via saccharopine pathway (amino-acid degradation) in Delftia acidovorans (Pseudomonas acidovorans) (Comamonas acidovorans).
